The DUF554 (DUF554) Family (TC 9.B.120)
=======================================

Transporter Classification Database family. Class 9: Incompletely Characterized Transport Systems; subclass 9.B: Putative transport proteins.

Members of the DUF554 family probably have 8 TMSs in a 3 + 5 TMS arrangement. They have about 235 aas. Also called the PF04474 or COG1811 family. All are from prokaryotes. These proteins may be distantly related to the DMT family (TC# 2.A.7) which have 10 TMSs with a 5 TMS repeat unit. The DUF554 family members consistantly have a 3 + 5 TMS topology where the 5 TMS unit may be related to members of the DMT superfamily.